Pathway figure: PARK2 loss connects AMPK-mediated nitrosative stress to PI3K/AKT activation
Paper: PARK2 loss promotes cancer progression via redox-mediated inactivation of PTEN. Amit Gupta, et al. Mol Cell Oncol. 2017;4(6):e1329692. PMC5706935, Figure 1
Candidate Homo sapiens genes, from OCR of the figure and alias matching: CAMKK2, EGFR, SRC, PTEN

Caption: PARK2 loss connects AMPK-mediated nitrosative stress to PI3K/AKT activation. Parkin RBR E3 ubiquitin protein ligase (PRKN, best known as PARK2) loss prevents degradation of damaged mitochondria by mitophagy leading to impaired respiration, lower adenosine triphosphate (ATP) levels, and an increase in ROS. Protein kinase AMP-activated catalytic subunit α 1 (AMPK) gets activated in response to metabolic stress and in turn induces activation of nitric oxide synthase 3 (NOS3, best known as eNOS), resulting in an increase in nitric oxide (NO) levels and concomitant inactivation of phosphatase and tensin homolog (PTEN) via S-nitrosylation, thereby promoting the activation of the phosphatidylinositol 3-kinase/AKT serine/threonine kinase 1 (PI3K/AKT) pathway. Other proteins in the pathway that could be the target of aberrant S-nitrosylation are EGFR and protooncogene tyrosine-protein kinase Src. AMPK can be activated by various additional modulators including (1) Metabolic stress that depletes ATP; e.g., by hypoxia, oligomycin, 2-Deoxy-glucose (2-DG) and dichloroacetate (DCA); (2) kinases; Serine/threonine-protein kinase STK11 (STK11, best known as LKB1) and Calcium/calmodulin-dependent protein kinase kinase 2 (CAMKK2); (3) Pharmacological activators; e.g., 991, Metfor-min and 5-Aminoimidazole-4-carboxamide ribonucleotide (AICAR); and (4) Adipokines; leptin and adiponectin. Metabolic stress-induced AMPK activation was shown to be sufficient to trigger PTEN S-nitrosylation even in the presence of functional PARK2.
